FP sub-complex (FP sub-complex [mitochondrial inner membrane])
Signalling relations curated in SPIKE. Organism: Homo sapiens.
Generated from Reactome FP_sub_complex__mitochondrial_inner_membrane_1

Complex with members: NDUFV2, NDUFV1, NDUFV3